Thiamine diphosphate biosynthesis in Escherichia coli O127:H6 (strain E2348/69 / EPEC)

Class: Cofactor biosynthesis

Member: Phosphomethylpyrimidine synthase, gene thiC (E2348C_4301), UniProt B7UPE9, EC 4.1.99.17
  5-amino-1-(5-phospho-beta-D-ribosyl)imidazole + S-adenosyl-L-methionine = 4-amino-2-methyl-5-(phosphooxymethyl)pyrimidine + CO + 5'-deoxyadenosine + formate + L-methionine + 3 H(+) [RHEA:24840]
  Cofactors: [4Fe-4S] cluster
  Evidence for the pathway: by sequence model
Member: Thiazole synthase, gene thiG (E2348C_4297), UniProt B7UPE5, EC 2.8.1.10
  [ThiS sulfur-carrier protein]-C-terminal-Gly-aminoethanethioate + 2-iminoacetate + 1-deoxy-D-xylulose 5-phosphate = [ThiS sulfur-carrier protein]-C-terminal Gly-Gly + 2-[(2R,5Z)-2-carboxy-4-methylthiazol-5(2H)-ylidene]ethyl phosphate + 2 H2O + H(+) [RHEA:26297]
  Location: Cytoplasm
  Evidence for the pathway: by sequence model
Member: tRNA sulfurtransferase, gene thiI (E2348C_0358), UniProt B7UJP6, EC 2.8.1.4
  [ThiI sulfur-carrier protein]-S-sulfanyl-L-cysteine + a uridine in tRNA + 2 reduced [2Fe-2S]-[ferredoxin] + ATP + H(+) = [ThiI sulfur-carrier protein]-L-cysteine + a 4-thiouridine in tRNA + 2 oxidized [2Fe-2S]-[ferredoxin] + AMP + diphosphate [RHEA:24176]
  [ThiS sulfur-carrier protein]-C-terminal Gly-Gly-AMP + S-sulfanyl-L-cysteinyl-[cysteine desulfurase] + AH2 = [ThiS sulfur-carrier protein]-C-terminal-Gly-aminoethanethioate + L-cysteinyl-[cysteine desulfurase] + A + AMP + 2 H(+) [RHEA:43340]
  Location: Cytoplasm
  Evidence for the pathway: by sequence model

Sub-pathway: 4-methyl-5-(2-phosphoethyl)-thiazole from 5-(2-hydroxyethyl)-4-methylthiazole
Step 1 of 1: Hydroxyethylthiazole kinase, gene thiM (E2348C_2249), UniProt B7UFC1, EC 2.7.1.50
  5-(2-hydroxyethyl)-4-methylthiazole + ATP = 4-methyl-5-(2-phosphooxyethyl)-thiazole + ADP + H(+) [RHEA:24212]
  Cofactors: Mg(2+)
  Evidence for the pathway: by sequence model

Sub-pathway: thiamine phosphate from thiamine
Step 1 of 1: Thiamine kinase, gene thiK (E2348C_1198), UniProt B7UPC2, EC 2.7.1.89
  thiamine + ATP => thiamine phosphate + ADP + H(+) [RHEA:12012]
  Function: Catalyzes the ATP-dependent phosphorylation of thiamine to thiamine phosphate. Is involved in thiamine salvage.
  Evidence for the pathway: by sequence model
